Schitoviridae RNA polymerase RNAP1 subunit A
KEGG ortholog K26709

[Functional classification]
- KEGG Orthology (KO) > Not Included in Pathway or Brite > Unclassified: genetic information processing > Viral proteins
